Regulon: HrcA regulon
Organism: Lactococcus lactis subsp. cremoris SK11
Source: RegPrecise 3
Regulator type: Transcription factor
Regulation mode: repressor
Size: 6 genes in 3 operons
Method: comparative genomics reconstruction; positions are relative to the first gene's start codon
Biological process: Heat shock response
Effector: Heat shock
Regulator family: HrcA
Regulator locus tag: LACR_1025
Regulog: HrcA - Streptococcaceae

Regulated operons:
- dnaJ. Site: TTAGCACTCTGATAAAAAGAGTGCTAA at -108 (score 7.9). Genes: dnaJ (LACR_2529): Chaperone protein DnaJ.
- hrcA-grpE-dnaK. Sites: TTAGCACTCTAATAAAAAGAGTGCTAA at -141 (score 8.1); TTAGCACTTAGAGGTAAAGAGTGCTAA at -61 (score 7). Genes: hrcA (LACR_1025): Heat shock response transcriptional regulator HrcA, HrcA family; grpE (LACR_1026): Heat shock protein GrpE; dnaK (LACR_1027): Chaperone protein DnaK.
- groS-groL. Site: TTAGCACACAACTATTAAGAGTGCTAA at -51 (score 7.1). Genes: groS (LACR_0439): Heat shock protein 60 family co-chaperone GroES; groL (LACR_0440): Heat shock protein 60 family chaperone GroEL.
